MNXR170069: reaction in the MetaNetX namespace

Reaction: 1-hexadecanoyl-sn-glycero-3-phosphocholine (MNXM1107742) + (6Z,9Z,12Z-octadecatrienoyl)-cholesterol (MNXM1371348) = 1-hexadecanoyl-2-(6Z,9Z,12Z-octadecatrienoyl)-sn-glycero-3-phosphocholine (MNXM69318) + cholesterol (MNXM726122)
Mass and charge balanced.
Compounds:
- 1-hexadecanoyl-sn-glycero-3-phosphocholine (MNXM1107742; chebi:72998), C24H50NO7P, charge 0, SMILES CCCCCCCCCCCCCCCC(=O)OC[C@@H](O)COP(=O)([O-])OCC[N+](C)(C)C
- (6Z,9Z,12Z-octadecatrienoyl)-cholesterol (MNXM1371348; chebi:88756), C45H74O2, charge 0, SMILES CCCCC/C=C\C/C=C\C/C=C\CCCCC(=O)O[C@H]1CC[C@@]2(C)C(=CC[C@H]3[C@@H]4CC[C@H]([C@H](C)CCCC(C)C)[C@@]4(C)CC[C@@H]32)C1
- 1-hexadecanoyl-2-(6Z,9Z,12Z-octadecatrienoyl)-sn-glycero-3-phosphocholine (MNXM69318; chebi:84786), C42H78NO8P, charge 0, SMILES CCCCC/C=C\C/C=C\C/C=C\CCCCC(=O)O[C@H](COC(=O)CCCCCCCCCCCCCCC)COP(=O)([O-])OCC[N+](C)(C)C
- cholesterol (MNXM726122; chebi:16113), C27H46O, charge 0, SMILES CC(C)CCC[C@@H](C)[C@H]1CC[C@H]2[C@@H]3CC=C4C[C@@H](O)CC[C@]4(C)[C@H]3CC[C@]12C

The same reaction in each source database:
- Rhea 53476: 1-hexadecanoyl-2-(6Z,9Z,12Z-octadecatrienoyl)-sn-glycero-3-phosphocholine + cholesterol = (6Z,9Z,12Z-octadecatrienoyl)-cholesterol + 1-hexadecanoyl-sn-glycero-3-phosphocholine
